Dichlorodiphenyldichloroethane
Homo sapiens, Comparative Toxicogenomics Database, MeSH D003632

Dichlorodiphenyldichloroethane results in increased activity of protein:
- CREBBP (PMID 22609851)
- ESR1 (PMID 26022396)
- NR1I3 (PMID 28927721)

Dichlorodiphenyldichloroethane results in increased expression of mRNA:
- CYP2B6, CYP3A4 (PMID 20686338)
- ESR1 (PMID 21295777)

Dichlorodiphenyldichloroethane analog results in increased activity of protein:
- ESR1, ESR2 (PMID 15064155)

Dichlorodiphenyldichloroethane binds to protein:
- AR (PMID 14751673)

Dichlorodiphenyldichloroethane results in increased expression of protein:
- PTGS2 (PMID 23132776)

Interactions in context:
- [Dichlorodiphenyldichloroethane co-treated with Dichlorodiphenyl Dichloroethylene co-treated with 2,2-(2-chlorophenyl-4'-chlorophenyl)-1,1-dichloroethene co-treated with Aldrin co-treated with Dieldrin] results in increased expression of ACVR1C mRNA (PMID 19422813)
- [Dichlorodiphenyldichloroethane co-treated with Dichlorodiphenyl Dichloroethylene co-treated with 2,2-(2-chlorophenyl-4'-chlorophenyl)-1,1-dichloroethene co-treated with Aldrin co-treated with Dieldrin] results in increased expression of ACVRL1 mRNA (PMID 19422813)
- [Dichlorodiphenyldichloroethane co-treated with Dichlorodiphenyl Dichloroethylene co-treated with 2,2-(2-chlorophenyl-4'-chlorophenyl)-1,1-dichloroethene co-treated with Aldrin co-treated with Dieldrin] results in increased expression of ALK mRNA (PMID 19422813)
- [Hexachlorocyclohexane co-treated with Aldrin co-treated with Dieldrin co-treated with Endrin co-treated with Dichlorodiphenyl Dichloroethylene co-treated with Dichlorodiphenyldichloroethane co-treated with DDT co-treated with Simvastatin] results in decreased expression of ALK mRNA (PMID 28263720)
- Dichlorodiphenyldichloroethane inhibits the reaction [[6-fluorotestosterone co-treated with Norgestrel] binds to and results in increased activity of AR protein] (PMID 33049310)
- Dichlorodiphenyldichloroethane inhibits the reaction [Dihydrotestosterone results in increased activity of AR protein] (PMID 26022396)
- Dichlorodiphenyldichloroethane inhibits the reaction [Dihydrotestosterone results in increased expression of AR mRNA] (PMID 21295777)
- Dihydrotestosterone analog inhibits the reaction [Dichlorodiphenyldichloroethane results in increased activity of AR protein] (PMID 15064155)
- [Hexachlorocyclohexane co-treated with Aldrin co-treated with Dieldrin co-treated with Endrin co-treated with Dichlorodiphenyl Dichloroethylene co-treated with Dichlorodiphenyldichloroethane co-treated with DDT co-treated with Simvastatin] results in decreased expression of BHLHA15 mRNA (PMID 28263720)
- [Hexachlorocyclohexane co-treated with Aldrin co-treated with Dieldrin co-treated with Endrin co-treated with Dichlorodiphenyl Dichloroethylene co-treated with Dichlorodiphenyldichloroethane co-treated with DDT co-treated with Simvastatin] results in increased expression of EPHA3 mRNA (PMID 28263720)
- [Hexachlorocyclohexane co-treated with Aldrin co-treated with Dieldrin co-treated with Endrin co-treated with Dichlorodiphenyl Dichloroethylene co-treated with Dichlorodiphenyldichloroethane co-treated with DDT co-treated with Simvastatin] results in increased expression of EPHA8 mRNA (PMID 28263720)
- [Dichlorodiphenyldichloroethane co-treated with Dichlorodiphenyl Dichloroethylene co-treated with 2,2-(2-chlorophenyl-4'-chlorophenyl)-1,1-dichloroethene co-treated with Aldrin co-treated with Dieldrin] results in increased expression of ERBB3 mRNA (PMID 19422813)
- Dichlorodiphenyldichloroethane binds to and results in increased activity of ESR1 protein (PMID 33049310)
- [Hexachlorocyclohexane co-treated with Aldrin co-treated with Dieldrin co-treated with Endrin co-treated with Dichlorodiphenyl Dichloroethylene co-treated with Dichlorodiphenyldichloroethane co-treated with DDT co-treated with Simvastatin] results in decreased expression of GFRA1 mRNA (PMID 28263720)
- [Dichlorodiphenyldichloroethane co-treated with Dichlorodiphenyl Dichloroethylene co-treated with 2,2-(2-chlorophenyl-4'-chlorophenyl)-1,1-dichloroethene co-treated with Aldrin co-treated with Dieldrin] results in increased expression of KIT mRNA (PMID 19422813)
- [Hexachlorocyclohexane co-treated with Aldrin co-treated with Dieldrin co-treated with Endrin co-treated with Dichlorodiphenyl Dichloroethylene co-treated with Dichlorodiphenyldichloroethane co-treated with DDT co-treated with Simvastatin] results in increased expression of KIT mRNA (PMID 28263720)
- [Hexachlorocyclohexane co-treated with Aldrin co-treated with Dieldrin co-treated with Endrin co-treated with Dichlorodiphenyl Dichloroethylene co-treated with Dichlorodiphenyldichloroethane co-treated with DDT co-treated with Simvastatin] results in decreased expression of LRRC2 mRNA (PMID 28263720)
- [Hexachlorocyclohexane co-treated with Aldrin co-treated with Dieldrin co-treated with Endrin co-treated with Dichlorodiphenyl Dichloroethylene co-treated with Dichlorodiphenyldichloroethane co-treated with DDT co-treated with Simvastatin] results in decreased expression of MERTK mRNA (PMID 28263720)
- Dichlorodiphenyldichloroethane binds to and results in increased activity of NR1I2 protein (PMID 20686338, 21115097, 33049310)
- [Hexachlorocyclohexane co-treated with Aldrin co-treated with Dieldrin co-treated with Endrin co-treated with Dichlorodiphenyl Dichloroethylene co-treated with Dichlorodiphenyldichloroethane co-treated with DDT co-treated with Simvastatin] results in increased expression of NTRK1 mRNA (PMID 28263720)
- [Hexachlorocyclohexane co-treated with Aldrin co-treated with Dieldrin co-treated with Endrin co-treated with Dichlorodiphenyl Dichloroethylene co-treated with Dichlorodiphenyldichloroethane co-treated with DDT co-treated with Simvastatin] results in increased expression of NTRK2 mRNA (PMID 28263720)
- [Dichlorodiphenyldichloroethane co-treated with Dichlorodiphenyl Dichloroethylene co-treated with 2,2-(2-chlorophenyl-4'-chlorophenyl)-1,1-dichloroethene co-treated with Aldrin co-treated with Dieldrin] results in increased expression of PDGFRA mRNA (PMID 19422813)
- [Dichlorodiphenyldichloroethane co-treated with Dichlorodiphenyl Dichloroethylene co-treated with 2,2-(2-chlorophenyl-4'-chlorophenyl)-1,1-dichloroethene co-treated with Aldrin co-treated with Dieldrin] results in increased expression of PDGFRB mRNA (PMID 19422813)
- [Hexachlorocyclohexane co-treated with Aldrin co-treated with Dieldrin co-treated with Endrin co-treated with Dichlorodiphenyl Dichloroethylene co-treated with Dichlorodiphenyldichloroethane co-treated with DDT co-treated with Simvastatin] results in increased expression of PDGFRB mRNA (PMID 28263720)
- Dichlorodiphenyldichloroethane inhibits the reaction [16 alpha-ethyl-21-hydroxy-19-nor-4-pregnene-3,20-dione results in increased activity of PGR protein] (PMID 26022396)
- [Hexachlorocyclohexane co-treated with Aldrin co-treated with Dieldrin co-treated with Endrin co-treated with Dichlorodiphenyl Dichloroethylene co-treated with Dichlorodiphenyldichloroethane co-treated with DDT co-treated with Simvastatin] results in decreased expression of PLXND1 mRNA (PMID 28263720)
- [Hexachlorocyclohexane co-treated with Aldrin co-treated with Dieldrin co-treated with Endrin co-treated with Dichlorodiphenyl Dichloroethylene co-treated with Dichlorodiphenyldichloroethane co-treated with DDT co-treated with Simvastatin] results in decreased expression of RET mRNA (PMID 28263720)
- Dichlorodiphenyldichloroethane binds to and results in decreased activity of THRB protein (PMID 33049310)

Effects on cell and tissue processes:
- Acetylcysteine inhibits the reaction [Dichlorodiphenyldichloroethane results in increased apoptotic process], in Leukocytes, Mononuclear (PMID 15820723)
- Dichlorodiphenyldichloroethane results in increased apoptotic process, in Leukocytes, Mononuclear (PMID 15820723)
- Dichlorodiphenyldichloroethane results in decreased cell migration, in Breast, Cell Line, Tumor (PMID 23913582)
- Dichlorodiphenyldichloroethane results in increased cell migration, in MCF-7 Cells (PMID 23913582)
- Dichlorodiphenyldichloroethane results in decreased cell population proliferation, in MCF-7 Cells (PMID 23913582)
- Dichlorodiphenyldichloroethane results in increased negative regulation of DNA-binding transcription factor activity, in Osteoblasts, Cell Line, Tumor (PMID 26022396)
- [Dichlorodiphenyldichloroethane results in increased negative regulation of DNA-binding transcription factor activity] which results in decreased susceptibility to Dihydrotestosterone, in Osteoblasts, Cell Line, Tumor (PMID 26022396)
- Dichlorodiphenyldichloroethane results in increased positive regulation of intracellular estrogen receptor signaling pathway, in Osteoblasts, Cell Line, Tumor (PMID 26022396)
- Dichlorodiphenyldichloroethane results in decreased progesterone receptor signaling pathway, in Osteoblasts, Cell Line, Tumor (PMID 26022396)
- [Dichlorodiphenyldichloroethane results in decreased progesterone receptor signaling pathway] which results in decreased susceptibility to 16 alpha-ethyl-21-hydroxy-19-nor-4-pregnene-3,20-dione, in Osteoblasts, Cell Line, Tumor (PMID 26022396)
- Dichlorodiphenyldichloroethane results in increased response to oxidative stress, in Leukocytes, Mononuclear (PMID 15820723)
